Organism: Homo sapiens
Source: scConnect, family

Members (6):
- NIPA1, NIPA2, NIPAL1, NIPAL2, NIPAL3, NIPAL4

Category: SLC57 NiPA-like magnesium transporter family